Reaction: 6-Carboxyhex-2-enoyl-CoA + H2O <=> 3-Hydroxypimeloyl-CoA
KEGG reaction R05601

## Equation
6-Carboxyhex-2-enoyl-CoA + H2O <=> 3-Hydroxypimeloyl-CoA

## Compounds
H2O (C00001, H2O)
3-Hydroxypimeloyl-CoA (C06714, C28H46N7O20P3S)
6-Carboxyhex-2-enoyl-CoA (C06723, C28H44N7O19P3S)

## Substrate-product pairs
3-Hydroxypimeloyl-CoA / 6-Carboxyhex-2-enoyl-CoA (RC01095)

## Pathways
Benzoate degradation (map00362)
Metabolic pathways (map01100)
Microbial metabolism in diverse environments (map01120)

## Enzymes
(EC 4.2.1.-)
